L-proline biosynthesis in Psychrobacter arcticus (strain DSM 17307 / VKM B-2377 / 273-4)

Class: Amino-acid biosynthesis

Sub-pathway: L-glutamate 5-semialdehyde from L-glutamate
Step 1 of 2: Glutamate 5-kinase, gene proB (Psyc_1503), UniProt Q4FRK7, EC 2.7.2.11
  L-glutamate + ATP = L-glutamyl 5-phosphate + ADP [RHEA:14877]
  Location: Cytoplasm
  Evidence for the pathway: by sequence model
Step 2 of 2: Gamma-glutamyl phosphate reductase, gene proA (Psyc_0293), UniProt Q4FUZ5, EC 1.2.1.41
  L-glutamate 5-semialdehyde + phosphate + NADP(+) = L-glutamyl 5-phosphate + NADPH + H(+) [RHEA:19541]
  Location: Cytoplasm
  Function: Catalyzes the NADPH-dependent reduction of L-glutamate 5-phosphate into L-glutamate 5-semialdehyde and phosphate. The product spontaneously undergoes cyclization to form 1-pyrroline-5-carboxylate.
  Evidence for the pathway: by sequence model
